IL5
Organism: Homo sapiens
Identifier: P05113
Protein name: Interleukin-5

Regulation collected from pathway and interaction resources:
1. Signalling regulators without a cited paper, each activates IL5: ETS1, FOS, GATA3, IL2, JUN, LBR, NFATC1, NFATC2, NFATC3, SMAD3, SMAD4, STAT6, TPSAB1 [Wang]
2. Signalling regulators without a cited paper, each inhibits IL5: HDAC1, NR3C1, YY1 [Wang]
3. GATA3 (Trans-acting T-cell-specific transcription factor GATA-3) induces transcription of IL5 [CytReg, DoRothEA-A, ExTRI, KEGG, NTNU.Curated, PAZAR, TRRUST, DoRothEA confidence A; PMID 10212281, 11093124, 11544451, 11579103, 11714753, 11790301, 12947222, 15549733, 15826950, 16009272, 16373364, 16498264, 16922677, 17270283, 17277157, 17717199, 17845581, 18028994, 18772129, 19348920, 20522714, 20636338, 21276008, 21536806, 22118525, 23232398, 24167278, 25861992, 7592673, 7615560, 7791790, 9234684, 9261181, 9780145]
4. FOSB+JUN complex induces transcription of IL5 [CytReg, DoRothEA-A, ExTRI, GEREDB, TFactS, TRRUST; PMID 10224353, 10491186, 11509003, 11579103, 12452838, 15271374, 15826950, 16373364, 17687519, 17845581, 25861992, 7592673, 7615560, 9234684]
5. FOSB+JUNB complex induces transcription of IL5 [CytReg, DoRothEA-A, ExTRI, GEREDB, TFactS, TRRUST; PMID 10224353, 10491186, 11509003, 11579103, 12452838, 15271374, 15826950, 16373364, 17687519, 17845581, 25861992, 7592673, 7615560, 9234684]
6. FOSB+JUND complex induces transcription of IL5 [CytReg, DoRothEA-A, ExTRI, GEREDB, TFactS, TRRUST; PMID 10224353, 10491186, 11509003, 11579103, 12452838, 15271374, 15826950, 16373364, 17687519, 17845581, 25861992, 7592673, 7615560, 9234684]
7. FOSL1+JUN complex induces transcription of IL5 [CytReg, DoRothEA-A, ExTRI, GEREDB, TFactS, TRRUST; PMID 10224353, 10491186, 11509003, 11579103, 12452838, 15271374, 15826950, 16373364, 17687519, 17845581, 25861992, 7592673, 7615560, 9234684]
8. FOSL1+JUNB complex induces transcription of IL5 [CytReg, DoRothEA-A, ExTRI, GEREDB, TFactS, TRRUST; PMID 10224353, 10491186, 11509003, 11579103, 12452838, 15271374, 15826950, 16373364, 17687519, 17845581, 25861992, 7592673, 7615560, 9234684]
9. FOSL1+JUND complex induces transcription of IL5 [CytReg, DoRothEA-A, ExTRI, GEREDB, TFactS, TRRUST; PMID 10224353, 10491186, 11509003, 11579103, 12452838, 15271374, 15826950, 16373364, 17687519, 17845581, 25861992, 7592673, 7615560, 9234684]
10. FOSL2+JUN complex induces transcription of IL5 [CytReg, DoRothEA-A, ExTRI, GEREDB, TFactS, TRRUST; PMID 10224353, 10491186, 11509003, 11579103, 12452838, 15271374, 15826950, 16373364, 17687519, 17845581, 25861992, 7592673, 7615560, 9234684]
11. FOSL2+JUNB complex induces transcription of IL5 [CytReg, DoRothEA-A, ExTRI, GEREDB, TFactS, TRRUST; PMID 10224353, 10491186, 11509003, 11579103, 12452838, 15271374, 15826950, 16373364, 17687519, 17845581, 25861992, 7592673, 7615560, 9234684]
12. FOSL2+JUND complex induces transcription of IL5 [CytReg, DoRothEA-A, ExTRI, GEREDB, TFactS, TRRUST; PMID 10224353, 10491186, 11509003, 11579103, 12452838, 15271374, 15826950, 16373364, 17687519, 17845581, 25861992, 7592673, 7615560, 9234684]
13. FOS+JUN complex induces transcription of IL5 [CytReg, DoRothEA-A, ExTRI, GEREDB, TFactS, TRRUST; PMID 10224353, 10491186, 11509003, 11579103, 12452838, 15271374, 15826950, 16373364, 17687519, 17845581, 25861992, 7592673, 7615560, 9234684]
14. FOS+JUNB complex induces transcription of IL5 [CytReg, DoRothEA-A, ExTRI, GEREDB, TFactS, TRRUST; PMID 10224353, 10491186, 11509003, 11579103, 12452838, 15271374, 15826950, 16373364, 17687519, 17845581, 25861992, 7592673, 7615560, 9234684]
15. FOS+JUND complex induces transcription of IL5 [CytReg, DoRothEA-A, ExTRI, GEREDB, TFactS, TRRUST; PMID 10224353, 10491186, 11509003, 11579103, 12452838, 15271374, 15826950, 16373364, 17687519, 17845581, 25861992, 7592673, 7615560, 9234684]
16. JUN complex induces transcription of IL5 [CytReg, DoRothEA-A, ExTRI, GEREDB, TFactS, TRRUST; PMID 10224353, 10491186, 11509003, 11579103, 12452838, 15271374, 15826950, 16373364, 17687519, 17845581, 25861992, 7592673, 7615560, 9234684]
17. JUNB complex induces transcription of IL5 [CytReg, DoRothEA-A, ExTRI, GEREDB, TFactS, TRRUST; PMID 10224353, 10491186, 11509003, 11579103, 12452838, 15271374, 15826950, 16373364, 17687519, 17845581, 25861992, 7592673, 7615560, 9234684]
18. JUNB+JUND complex induces transcription of IL5 [CytReg, DoRothEA-A, ExTRI, GEREDB, TFactS, TRRUST; PMID 10224353, 10491186, 11509003, 11579103, 12452838, 15271374, 15826950, 16373364, 17687519, 17845581, 25861992, 7592673, 7615560, 9234684]
19. JUND complex induces transcription of IL5 [CytReg, DoRothEA-A, ExTRI, GEREDB, TFactS, TRRUST; PMID 10224353, 10491186, 11509003, 11579103, 12452838, 15271374, 15826950, 16373364, 17687519, 17845581, 25861992, 7592673, 7615560, 9234684]
20. JUN+JUNB complex induces transcription of IL5 [CytReg, DoRothEA-A, ExTRI, GEREDB, TFactS, TRRUST; PMID 10224353, 10491186, 11509003, 11579103, 12452838, 15271374, 15826950, 16373364, 17687519, 17845581, 25861992, 7592673, 7615560, 9234684]
21. JUN+JUND complex induces transcription of IL5 [CytReg, DoRothEA-A, ExTRI, GEREDB, TFactS, TRRUST; PMID 10224353, 10491186, 11509003, 11579103, 12452838, 15271374, 15826950, 16373364, 17687519, 17845581, 25861992, 7592673, 7615560, 9234684]
22. JUN (Transcription factor Jun) induces transcription of IL5 [CytReg, DoRothEA-A, ExTRI, GEREDB, KEGG, PAZAR, RegNetwork, TFactS, TRED, DoRothEA confidence A; PMID 10491186, 11579103, 12452838, 16373364, 17687519, 17845581, 7592673, 7615560, 8120390, 9234684]
23. NFATC1 (Nuclear factor of activated T-cells, cytoplasmic 1) induces transcription of IL5 [CytReg, ExTRI, KEGG, NTNU.Curated, TFactS, DoRothEA confidence A; PMID 10518827, 11544451, 12452838, 16922677, 17270283, 17687519, 18772129, 21398617]
24. GATA4 (Transcription factor GATA-4) induces transcription of IL5 [CytReg, DoRothEA-A, ExTRI, HTRI, HTRIdb, TRRUST, DoRothEA confidence A; PMID 16373364, 7592673, 7791790, 9209438, 9234684]
25. MAF (Transcription factor Maf) induces transcription of IL5 [ExTRI, GEREDB, TRRUST, DoRothEA confidence D; PMID 11295643, 15187104, 16498264, 17032631, 17507085]
26. NFATC2 (Nuclear factor of activated T-cells, cytoplasmic 2) induces transcription of IL5 [CytReg, ExTRI, KEGG, PAZAR, DoRothEA confidence A; PMID 12452838, 17687519, 18217957, 21799768, 9399698]
27. ETS1 (Protein C-ets-1) induces transcription of IL5 [CytReg, ExTRI, GEREDB, NTNU.Curated, RegNetwork, TRED, TRRUST, DoRothEA confidence A; PMID 10212281, 16373364, 17845581, 25861992]
28. FOS (Protein c-Fos) induces transcription of IL5 [CytReg, ExTRI, GEREDB, KEGG; PMID 12452838, 15271374, 16373364, 17845581]
29. NFAM1 (NFAT activation molecule 1) regulates transcription of IL5 [PAZAR; PMID 11579103, 7592673, 7615560, 9234684]
30. POU2F1 (POU domain, class 2, transcription factor 1) induces transcription of IL5 [CytReg, ExTRI, NTNU.Curated, RegNetwork, TRED, TRRUST, DoRothEA confidence A; PMID 10359895, 10491186, 11509003, 8120390]
31. YY1 (Transcriptional repressor protein YY1) induces transcription of IL5 [CytReg, ExTRI, NTNU.Curated, TFactS, TRRUST, DoRothEA confidence A; PMID 10359895, 10518827, 16922677, 17270283]
32. CEBPB (CCAAT/enhancer-binding protein beta) induces transcription of IL5 [ExTRI, NTNU.Curated, RegNetwork, TRED, TRRUST, DoRothEA confidence A; PMID 10453008, 11745390, 16922677]
33. ETS2 (Protein C-ets-2) induces transcription of IL5 [CytReg, ExTRI, GEREDB, RegNetwork, TRED, TRRUST, DoRothEA confidence A; PMID 10212281, 19487701]
34. GATA2 (Endothelial transcription factor GATA-2) induces transcription of IL5 [CytReg; PMID 17687519, 7791790]
35. JUNB (Transcription factor JunB) induces transcription of IL5 [CytReg; PMID 11509003, 25861992]
36. JUND (Transcription factor JunD) induces transcription of IL5 [CytReg, ExTRI, TRRUST, DoRothEA confidence D; PMID 10491186, 8120390]
37. NR3C1 (Glucocorticoid receptor) induces transcription of IL5 [CytReg, ExTRI, GEREDB, NTNU.Curated; PMID 15826950, 18028994]
38. POU2F2 (POU domain, class 2, transcription factor 2) induces transcription of IL5 [CytReg, JASPAR, RegNetwork, TRED, TRRUST, DoRothEA confidence A; PMID 10491186, 11509003]
39. TBX21 (T-box transcription factor TBX21) induces transcription of IL5 [CytReg, ExTRI, KEGG; PMID 10761931, 23232398]
40. ZFPM1 (Zinc finger protein ZFPM1) represses transcription of IL5 [ExTRI, GEREDB, NTNU.Curated; PMID 11714753, 11971000]
41. BCL6 (B-cell lymphoma 6 protein) induces transcription of IL5 [CytReg, ExTRI, GOA, NTNU.Curated; PMID 12097386]
42. CEBPA (CCAAT/enhancer-binding protein alpha) induces transcription of IL5 [RegNetwork, TRED, TRRUST, DoRothEA confidence A; PMID 10453008]
43. CTCF (Transcriptional repressor CTCF) induces transcription of IL5 [CytReg, PAZAR, DoRothEA confidence D; PMID 19124743]
44. EP300 (Histone acetyltransferase p300) induces transcription of IL5 [TRRUST; PMID 16922677]
45. FOSL2 (Fos-related antigen 2) induces transcription of IL5 [CytReg, TRRUST, DoRothEA confidence D; PMID 10491186]
46. FOXP3 (Forkhead box protein P3) regulates transcription of IL5 [HTRIdb; PMID 20554955]
47. GATA1 (Erythroid transcription factor) induces transcription of IL5 [CytReg; PMID 17687519]
48. GFI1 (Zinc finger protein Gfi-1) induces transcription of IL5 [CytReg; PMID 24141388]
49. HDAC4 (Histone deacetylase 4) induces transcription of IL5 [NTNU.Curated, TRRUST; PMID 16922677]
50. HMGB1 (High mobility group protein B1) induces transcription of IL5 [CytReg; PMID 9047378]
51. MYB (Transcriptional activator Myb) induces transcription of IL5 [CytReg; PMID 22039304]
52. PAX2 (Paired box protein Pax-2) induces transcription of IL5 [CytReg; PMID 25613757]
53. SATB1 (DNA-binding protein SATB1) inhibits (majority of sources) or activates IL5 [CytReg, ExTRI, TRRUST, DoRothEA confidence D; PMID 20522714]
54. SMAD3 (SMAD family member 3) induces transcription of IL5 [ExTRI, NTNU.Curated; PMID 11790301]
55. SPI1 (Transcription factor PU.1) induces transcription of IL5 [RegNetwork, TRED, TRRUST, DoRothEA confidence A; PMID 19487701]
56. STAT3 (Signal transducer and activator of transcription 3) induces transcription of IL5 [CytReg; PMID 21398617]
57. STAT5A (Signal transducer and activator of transcription 5A) induces transcription of IL5 [CytReg; PMID 15735688]
58. Transcription factors without a cited paper, each regulates transcription of IL5: IRF1 [TFe, DoRothEA confidence A]; NFKB1 [KEGG, RegNetwork, TRED, DoRothEA confidence A]
59. Binding partners, no direction known: IL5 [BioGRID, HINT, HPRD, InnateDB, Lit-BM-17, NetPath, SPIKE; PMID 8483502, 22153509, 22528658, 7534492, 2361960, 1732409, 1833065, 2506168]

Intercellular roles and location: extracellular, ligand, secreted
NetPath pathways: Interleukin-5 (IL-5)
SignaLink pathways: JAK/STAT